probable transcriptional regulator (PA3184); also called hexR

Organism: Pseudomonas aeruginosa PAO1
Location: Cytoplasmic
General function: regulation of transcription, DNA-templated, carbohydrate metabolic process
Specific function: carbohydrate binding, DNA binding, sequence-specific DNA binding transcription factor activity